ERV14 (SGD:S000003022)
GO-CAM causal activity model. Organism: Saccharomyces cerevisiae S288C.

Annotated activities:
- ERV14 has cargo receptor activity [PMID 23270647]
- ERV14 acts in ascospore formation [PMID 9732282]
- ERV14 acts in axial cellular bud site selection [PMID 9732282]
- ERV14 acts in endoplasmic reticulum to Golgi vesicle-mediated transport [PMID 9732282]
Other statements:
- ERV14 (located in COPII-coated ER to Golgi transport vesicle) [PMID 11157978]
- ERV14 (located in cell periphery) [PMID 26928762]
- ERV14 (located in endoplasmic reticulum membrane) [PMID 9732282]
- ERV14 (located in endoplasmic reticulum) [PMID 26928762]